A compound

Properties
Formula: C7H12N4O3
Exact mass: 200.0909
Mol weight: 200.20

Reactions
1,3,7-Trimethyluric acid + Oxygen + 2 H2O <=> this compound + CO2 + Hydrogen peroxide (R07981, EC 1.7.3.3)
this compound + 2 H2O <=> N,N'-Dimethylurea + N-Methylurea + Glyoxylate (R07982)

Pathways
Caffeine metabolism (map00232)
Microbial metabolism in diverse environments (map01120)

Name of this compound: 3,6,8-Trimethylallantoin
KEGG compound C16362

Cross-references
CAS: 42794-72-9
PubChem: 47205670
ChEBI: 80471
NIKKAJI: J2.802.445B
